Pathway figure: Toll-Like Receptors (TLRs) signaling pathways, intra-, and inter-signaling crosstalk circuits, and their regulatory loops
Paper: Toll-like receptor-guided therapeutic intervention of human cancers: molecular and immunological perspectives. Suprabhat Mukherjee, et al. Front Immunol. 2023;14(NA):1244345. PMC10562563, F1
Possible Homo sapiens genes, matched automatically to the figure's text: TLR2, TLR1, TIRAP, MYD88, IRAK1, IRAK4, TRAF6, TLR6, TLR5, TLR4, TAB2, TAB3, TLR3, TLR7, TLR9, TLR8, TRAF3, TBK1, IRF3, IFNG

Caption: Toll-Like Receptors (TLRs) signaling pathways, intra-, and inter-signaling crosstalk circuits, and their regulatory loops. Cell surface expressed TLRs, including TLR1, 2, 4, 5, 6, 10, and 11, and intracellularly expressed TLRs on endosomal membranes, including TLR3, 7, 8, and 9, recognize their specific pathogen-associated molecular patterns (PAMPs) to activate their signaling pathways. Small molecules and/or microbial ligands, depicted on the top of the cell surface expressed TLRs, occupy the extracellular domain of the TLRs. Upon activation, they induce conformational changes in the intracellular domain to induce a signaling pathway by recruitment of the adaptor molecules (i,e., MyD88, TIRAP, TRIF, and TRAM) followed by downstream signals leading to the activation of sevral transcriptions factors (i.e., AP-1, NF-κB, IRF-3 or IRF-7). These key transcription factors drive the expression of several proinflammatory cytokines as well as antiapoptotic factors. Pro-inflammatory cytokines can promote cancer progression in three ways; firstly through facilitating immortalization by activating the proapoptotic factors, secondly recruiting the immune cells for creating a tumor-friendly microenvironment, and lastly by expanding the blood vessel to maximize the chances of metastasis (52–55). The image has been created with Biorender.com (56).
